PESARESI_STN7-1PSAD1-1MUTANT/WS-2_UP
Arabidopsis thaliana, PlantGSEA

Up-regulated in the stn7-1 psae1-3 mutant compared to WS-2. (Table S7 PubmedID:19706797)

Collection: Literature

Genes (335):
RAB18, EMB976, BIP3, TRM9, AT1G15890, AT2G44240, AT3G03990, AT2G36130, AT5G19730, AT1G66100, TTN10, AT5G10760, AT3G22060, AT5G03350, AT3G25600, AT1G56060, CRR28, NUDT7, VSR6, AT3G16530, AT5G46490, AT5G51620, AT1G62510, AT4G29520, WAK3,
AT5G38900, AT2G18690, CYP71B23, CAX3, AT1G24996, AT1G60730, AT1G76240, AT3G48640, AT1G21010, UTR3, AT1G56120, CYP71A13, CRK23, AT2G27080, CRK36, AT4G01590, AT5G08565, AT4G29780, RL5, AT1G59124, ATERDJ3B, MSRB7, ZW9, AT1G22890, MES16,
AT1G20810, CYP71B3, MYB20, AP4.3A, AT3G44970, HSFA8, FMO1, CYP707A3, PP2-A11, AT4G27280, AT1G58420, LSU2, WRR4, AT5G44020, AT2G05160, AGP5, SERK2, AT3G01830, AT1G49650, AT4G10500, BT5, AT5G25260, AT5G44580, AT1G54050, AT5G25040,
AT1G51890, AT1G24240, AT1G11280, LPA3, CRK41, AT1G57630, SVL2, BCB, AT1G35710, AT1G68620, NAC090, AT4G36470, TLP6, SCPL45, COBL5, AT3G60420, PDIL1-2, AT1G70000, AT1G12020, AT3G62960, AT5G05750, AT1G73530, PP2-A5, EDS5, BG3,
AT5G10620, AT3G57460, PDIL2-2, AT5G39670, CSA1, BGLU40, AT1G27540, WRKY46, CRK6, CRK18, PCR2, AT3G22600, AT5G10695, SARD1, XW6, AT1G21550, TAT3, AT1G23710, CRK37, UNE10, RP1, AT1G06690, ARO3, AT1G54260, AT5G24570,
AT1G57770, DAR4, AT4G00700, RVE1, ARD3, AT4G23610, AT5G16220, ECS1, CRK14, ZCF37, CYP71B11, GLR1.4, ATBFRUCT1, AT5G11580, AT3G60540, BMY3, LAS1, AT5G01350, GLR3.4, AT1G72240, SHD, MSRB9, AT1G55960, ATSPS4F, 2A6,
AT1G80960, AT5G58150, ACA1, UGT85A1, CRK4, AT3G13950, AT3G51330, AZI1, BGAL4, PAD4, AT1G65370, AT5G67340, EXPA1, FRO3, NAC003, AT4G32870, AT4G27450, AT1G35560, THI2.2, HIR2, BZO2H3, AT1G43910, PR1, MC2, AT1G69840,
CYP71B24, AT1G63350, AT5G52740, MSS3, AT1G13340, DMR6, AT1G14250, ABCC12, CRK7, SNRK2-8, PNP-A, AT1G51270, E1 ALPHA, AT5G53050, AT2G18680, AT3G62950, AT1G65690, ALD1, ADR1, CIPK17, AT1G13650, AT1G63880, AT1G15790, TCH3, AT1G73490,
AT5G64870, TI1, WR3, WRKY40, AT1G09680, SAL2, AT1G69526, ATERDJ3A, AT5G50630, WRKY60, SOBIR1, AT2G40400, CHI, AT5G36930, HMGB2, AT5G15980, AT1G76960, BGL2, EMB3103, BCS1, NUDT21, AT3G02840, AT5G18470, CBP60G, TCH4,
AT1G76530, AT5G63020, AT5G52760, AT5G42760, SAG13, HSPRO2, AT5G43910, AtCDC48C, AT3G49160, AT1G69523, LHT1, CYP89A5, AT3G51440, RLP23, AT3G13610, cwINV6, AT5G02180, AT2G05540, AT5G28500, ARCK1, AAC3, AT5G55050, Hsp70-2, RING1, PGL5,
AT4G20860, DIC2, AO1, MES9, AT4G03450, IOS1, CDS1, NUDT6, XIA, AT1G45170, PSK4, AT5G01610, AT5G05060, AT1G09500, LpxC1, AT1G15010, ABCC7, TIM17-1, AT1G66920, AT1G01390, SRO2, AT1G10340, INV-E, CML41, AT5G10400,
AT1G12400, AT1G53885, IGMT4, AT1G23960, UTR1, AT1G04800, PR5, AT1G74360, CRK39, AT1G66090, WRKY53, SYP122, HAC1, CGA1, WRKY47, SQP1, pde194, AIG1, AT3G47480, AT1G65950, AT1G66880, AT1G62850, AT5G52810, AT1G23140, STZ,
AT5G23240, AT1G66540, AT1G16260, AT1G10150, AT5G50915, CYP76C6, HWI1, AT1G29600, BAP1, CRY3, PAD3, AT5G55450, RHL2, GSTU26, AT4G39670, FBS1, AT1G63580, AT1G58150, CYP71B36, AT1G21050, NIT4, FKF1, AT1G65190, AT1G69550, AT3G18250,
XBAT34, MES18, PREP2, PLA2A, AT4G38560, AT3G01960, AT2G41640, P58IPK, AT1G72890, AT1G23830
